A compound

[Properties]
  Formula: C6H12O4
  Exact mass: 148.0736
  Mol weight: 148.1571

This compound is 3,6-Dideoxy-L-galactose.
KEGG compound C03348
Also called: Colitose; 3,6-Dideoxy-L-xylo-hexose

[Cross-references]
  PubChem: 6190
  ChEBI: 1416
  NIKKAJI: J14.399E
